MNXR111336: R07743

Reaction: (-)-Medicocarpin = (-)-medicarpin
Not balanced or not checked.
Compounds:
- (-)-Medicocarpin (MNXM2883; chebi:80390), C22H24O9, charge 0, SMILES COC1=CC2=C(C=C1)[C@@H]1COC3=CC(O[C@@H]4O[C@H](CO)[C@@H](O)[C@H](O)[C@H]4O)=CC=C3[C@@H]1O2
- (-)-medicarpin (MNXM731364; chebi:100), C16H14O4, charge 0, SMILES COC1=CC=C2C(=C1)O[C@H]1C3=C(C=C(O)C=C3)OC[C@@H]21

The same reaction in each source database:
- KEGG R07743: (-)-Medicocarpin <=> Medicarpin
- ModelSEED rxn07557 (R07743): (-)-Medicocarpin = (-)-Medicarpin
